CPT2 (Homo sapiens): relations recorded in KEGG
The pairs below are inferred automatically from reactions and complexes. Any citations are for those, not for the pair itself.

CPT2 catalyses a step that follows the step catalysed by AANAT [PMID 44, 1528846, 3955080, 7551818, 7977144, 8214594 and 32 more]; ACAA1 [PMID 1528846]; ACOT12 [PMID 44, 1528846, 3955080, 6109001, 7551818, 7977144 and 32 more]; ACOT2 [PMID 1528846, 1988962, 7711730, 9153233, 10092594, 10578051 and 13 more]; ACOT4 [PMID 1528846, 16940157]; ACSM5; ACSS2 [PMID 10843999, 12623130, 20056909]; AKR1B10; ALAS1 [PMID 1528846, 1939222, 1988962, 2095458, 2263504, 7711730 and 2 more]; ALAS2 [PMID 1528846, 1939222, 1988962, 2095458, 2263504, 7711730 and 2 more]; ALDH6A1; ASAH1; AWAT2 [PMID 1528846]; BAAT [PMID 44, 1528846, 1988962, 3955080, 7551818, 7977144 and 43 more]; CERS1 [PMID 1528846, 9872981]; CES5A; CHAT [PMID 44, 1528846, 3955080, 7551818, 7977144, 8214594 and 30 more]; COASY [PMID 44, 1528846, 3955080, 7551818, 7977144, 8214594 and 30 more]; DLAT [PMID 1528846, 2198287]; DLD; DLST; ELOVL6 [PMID 1528846, 6361812, 8132483, 11567032, 14598172, 18175080 and 1 more]; GCAT [PMID 1528846, 1988962, 2263504, 10712613, 11274214]; GNPAT [PMID 44, 1528846, 3955080, 7551818, 7977144, 8214594 and 31 more]; GNPNAT1 [PMID 44, 1528846, 3955080, 7551818, 7977144, 8214594 and 29 more].
CPT2 catalyses a step that follows the step catalysed by GPAT3 [PMID 1528846]; HGSNAT [PMID 1528846]; HIBCH [PMID 44, 1528846, 3955080, 7551818, 7711730, 7977144 and 32 more]; JMJD7-PLA2G4B; LPCAT2 [PMID 1528846]; LPCAT3 [PMID 1528846]; LPCAT4 [PMID 1528846]; LPGAT1 [PMID 6361812, 8132483, 14598172, 18175080, 20591710]; MBOAT1 [PMID 1528846]; MBOAT7 [PMID 1528846, 6361812, 8132483, 14598172, 18175080, 20591710]; NAGS [PMID 1528846, 1988962, 7126172, 7711730, 8898873, 11274214 and 3 more]; NAT1 [PMID 1528846]; NAT2 [PMID 1528846]; OGDH; OGDHL; PAFAH2; PDHB; PIGW [PMID 44, 3955080, 7551818, 7977144, 8214594, 8491807 and 29 more]; PLA2G10; PLA2G12A; PLA2G12B; PLA2G1B; PLA2G2A; PLA2G2C; PLA2G2D.
CPT2 catalyses a step that follows the step catalysed by PLA2G2E; PLA2G2F; PLA2G3; PLA2G4A; PLA2G4B; PLA2G4E; PLA2G5; PLA2G6; PLB1; PPT1; SAT2 [PMID 44, 1528846, 3955080, 7551818, 7977144, 8214594 and 30 more]; SCP2 [PMID 1528846, 1988962, 10706581, 11274214]; SLC27A5 [PMID 16357361, 16868315, 17495600, 17901542]; SOAT1 [PMID 44, 1528846, 3955080, 7551818, 7977144, 8214594 and 33 more]; SPTLC1 [PMID 44, 1528846, 3955080, 7551818, 7977144, 8214594 and 30 more]; SUCLA2 [PMID 1528846, 1988962, 7711730, 9765290, 9765291, 10727444 and 6 more]; SUCLG1 [PMID 1528846, 1988962, 7711730, 9765290, 9765291, 10727444 and 7 more]; SUCLG2 [PMID 1528846, 1988962, 7711730, 9765290, 9765291, 10727444 and 6 more]; TAFAZZIN [PMID 6361812, 8132483, 14598172, 18175080, 20591710].
CPT2 catalyses a step that precedes the step catalysed by AACS [PMID 44, 1528846, 1988962, 3955080, 7551818, 7977144 and 33 more]; AANAT; AASDHPPT; ACAA1 [PMID 1528846, 6766863, 11330072]; ACOT2 [PMID 1528846, 1988962, 9153233, 10092594, 10578051, 10817395 and 6 more]; ACSM5 [PMID 1528846]; ACSS2 [PMID 44, 1528846, 1988962, 3955080, 7551818, 7977144 and 33 more]; AKR1B10; ALAS1; ALAS2; ALDH6A1 [PMID 1527093, 1528846, 6418146, 10947204]; ASAH1; AWAT2 [PMID 1528846]; BAAT [PMID 44, 1988962, 3955080, 7551818, 7977144, 8214594 and 42 more]; CERS1; CES5A; COASY; DLAT; DLD [PMID 1429740, 1528846, 1542694, 2365818, 2914958, 3718468 and 3 more]; DLST [PMID 1542694]; ELOVL6 [PMID 44, 3955080, 6361812, 7551818, 7977144, 8132483 and 31 more]; GCAT [PMID 10712613]; GPAT3; HIBCH; JMJD7-PLA2G4B.
CPT2 catalyses a step that precedes the step catalysed by LPCAT2; LPCAT4; NAGS [PMID 7126172, 8898873, 12459178, 12594532]; OGDH [PMID 1542694]; OGDHL; PAFAH2; PDHB [PMID 12372595, 16436377]; PIGW; PLA2G10; PLA2G12A; PLA2G12B; PLA2G1B; PLA2G2A; PLA2G2C; PLA2G2D; PLA2G2E; PLA2G2F; PLA2G3; PLA2G4A; PLA2G4B; PLA2G4E; PLA2G5; PLA2G6; PLB1; PPT1.
CPT2 catalyses a step that precedes the step catalysed by SAT2; SCP2 [PMID 1528846, 10706581]; SLC27A5 [PMID 44, 1528846, 1988962, 3955080, 7551818, 7977144 and 35 more]; SOAT1 [PMID 1528846, 9020103, 9857049]; SPTLC1; SUCLA2 [PMID 9765291, 13783048]; SUCLG1 [PMID 9765291, 13783048]; SUCLG2 [PMID 9765291, 13783048].